One subsystem of iECO111_1330, a genome-scale metabolic model of Escherichia coli O111:H- str. 11128: 2 reactions and 6 genes.

1. Phosphoethanolamine lipid IVa transport via vector periplasm to extracellular
   Periplasmic lipid A binding protein + 1' Phosphoethanolamin lipidIVa → 1' Phosphoethanolamin lipidIVa  (periplasm)
   Genes: (lptB [ECO111_4026] and lptF [ECO111_5145] and lptG [ECO111_5146]) or (lptB [ECO111_4026] and lptF [ECO111_5145] and lptG [ECO111_5146] and lptC [ECO111_4024])
   MetaNetX MNXR138264

2. Phosphoethanolamine lipid IVa transport via vector periplasm to extracellular
   1' Phosphoethanolamin lipidIVa [periplasm] → Periplasmic lipid A binding protein [periplasm] + 1' Phosphoethanolamin lipidIVa [extracellular space]
   Genes: imp [ECO111_0058] and rlpB [ECO111_0671]
   MetaNetX MNXR138265

Genes: lptB, lptF, lptG, lptC, imp, rlpB

Subsystem: Lipopolysaccharide Biosynthesis Recycling